Pathway: terpenoid biosynthesis
Organism: Penicillium ochrochloron

Class: Secondary metabolite biosynthesis

Member: Iron/alpha-ketoglutarate-dependent dioxygenase okaE, gene okaE, UniProt A0A2Z5U507, EC 1.14.20.-
  okaramine A + 2-oxoglutarate + AH2 + O2 => 12-deshydroxyl okaramine E + succinate + A + CO2 + H2O [RHEA:82719] PMID:28631282
  12-deshydroxyl okaramine E + 2-oxoglutarate + O2 => okaramine E + succinate + CO2 [RHEA:82707] PMID:28631282
  okaramine A + 2-oxoglutarate + O2 => okaramine E + succinate + CO2 [RHEA:83275] PMID:28631282
  Cofactors: Fe cation
